Ortholog: aminoglycoside 3'-phosphotransferase VI
KEGG ortholog K19274
Symbol: aph3-VI
EC: 2.7.1.95

## Functional classification
- KEGG Orthology (KO) > Brite Hierarchies > Protein families: signaling and cellular processes > Antimicrobial resistance genes
- Enzymes > 2. Transferases > 2.7  Transferring phosphorus-containing groups > 2.7.1  Phosphotransferases with an alcohol group as acceptor > 2.7.1.95  kanamycin kinase
- Antimicrobial resistance genes > Gene variants > Aminoglycoside resistance genes > O-Phosphotransferases
- Antimicrobial resistance: KEGG signatures [br01600.html] > Signature KOs for antimicrobial resistance

## Cross-references
- GO: 0008910

## References
- Martin P et al. Nucleotide sequence of Acinetobacter baumannii aphA-6 gene: evolutionary and functional implications of sequence homologies with nucleotide-binding proteins, kinases and other aminoglycoside-modifying enzymes. Mol Microbiol 2:615-25 (1988) PMID:2846986
- Shaw KJ et al. Molecular genetics of aminoglycoside resistance genes and familial relationships of the aminoglycoside-modifying enzymes. Microbiol Rev 57:138-63 (1993) PMID:8385262
